2-C-methyl-D-erythritol 2,4-cyclodiphosphate synthase (gene ISPF, UniProt Q2GHV0, HMDBP12189); also called MECDP-synthase, MECPP-synthase, MECPS

Organism: Ehrlichia chaffeensis str. Arkansas
EC: 4.6.1.12
Specific function: Involved in the biosynthesis of isopentenyl diphosphate (IPP) and dimethylallyl diphosphate (DMAPP), two major building blocks of isoprenoid compounds. Catalyzes the conversion of 4-diphosphocytidyl-2-C-methyl-D-erythritol 2-phosphate (CDP-ME2P) to 2-C-methyl-D-erythritol 2,4-cyclodiphosphate (ME-CPP) with a corresponding release of cytidine 5-monophosphate (CMP).
Domains: YgbB (PF02542)

Associated metabolites
2-C-Methyl-D-erythritol

Pathways
Biosynthesis of secondary metabolites (map01110); isopentenyl diphosphate biosynthesis via DXP pathway; Terpenoid backbone biosynthesis (map00900)

Gene Ontology
Biological process: terpenoid biosynthetic process; isopentenyl diphosphate biosynthetic process, methylerythritol 4-phosphate pathway
Molecular function: metal ion binding; 2-C-methyl-D-erythritol 2,4-cyclodiphosphate synthase activity

References
PMID 16482227